Regulatory activities of nuclear receptors on the NLRP3 inflammasome priming and activation steps
Nuclear Receptors in the Control of the NLRP3 Inflammasome Pathway. Hélène Duez, et al. Front Endocrinol (Lausanne). 2021;12:630536. PMC7947301, F1

Regulatory activities of nuclear receptors on the NLRP3 inflammasome priming and activation steps. The priming (first step) of the NLRP3 inflammasome requires the binding and activation of PRRs (TLRs,…) by PAMPs such as LPS, cytokines or ox-LDL, resulting in the transcription of the NLRP3 inflammasome components. Its activation (second step) is the result of recognition of PAMPs (such as the bacterial pore-forming toxin nigericin) or DAMPs which are released by damaged or dying cells (such as ATP) following injury or metabolic imbalance (such as mtROS), or accumulate in tissues (such as crystals). These lead to lysosomal damage, mitochondrial damages (exposition of cardiolipin, mtDNA) which ultimately modify ion (K+, Ca2+) fluxes. Upon this two-step process, the NLRP3 inflammasome assembles, caspase 1 is activated, Gasdermin-D and pro-IL-1β and pro-IL-18 are cleaved, leading to mature cytokines secretion and cell death by pyroptosis. The activity of nuclear receptors on each step is indicated when appropriate. ASC, apoptosis-associated speck-like protein containing a CARD domain; ATP, adenosine triphosphate; BRCC3, Lys-63-specific deubiquitinase BRCC36; casp, caspase; CLIC, chloride intracellular channels; DAMPs, damage-associated molecular patterns; GSDMD, gasdermin-D; IL, interleukin; IL1R, interleukin-1 receptor; LPS, lipopolysaccharide; MAM, Mitochondria-associated ER membranes; mtoxDNA, mitochondrial oxidized DNA; NFκB, nuclear factor-kappa B; NLRP3, nucleotide-binding, LRR and PYD domains-containing protein 3; Ox-LDL, oxidized low-density lipoproteins; P, Phosphate; PAMPs, pathogen-associated molecular patterns; Panx1, Pannexin-1; PRRs, Pattern Recognition Receptors; ROS, reactive oxygen species; P2X7, purinergic receptor P2X7; TLR, Toll-like receptor; TNF, tumor necrosis factor; TNFR, tumor necrosis factor receptor; TWIK2, two-pore domain weak inwardly rectifying K+ channel; TXNIP, Thioredoxin-interacting protein Ub, ubiquitin. (+): activates; (−): inhibits.

Candidate Homo sapiens genes, from OCR of the figure and alias matching: IL1A, CD36, PANX1, TLR2, BCL10, TXNIP, GSDMD, VDR, NEK7, BRCC3, NLRP3, IL18, IL1B
